# protein archease
KEGG ortholog K24956
Symbol: ZBTB8OS

## Functional classification
KEGG Orthology (KO) > Brite Hierarchies > Protein families: genetic information processing > Transfer RNA biogenesis
Transfer RNA biogenesis > Eukaryotic type > tRNA spricing factors > tRNA splicing ligase complex

## Genes in model organisms
Homo sapiens (human): TSLIG1
Mus musculus (house mouse): Zbtb8os
Drosophila melanogaster (fruit fly): Dmel_CG6353
Caenorhabditis elegans (nematode): arch-1
Rattus norvegicus (rat): Zbtb8os
Danio rerio (zebrafish): tslig1
Mycobacterium tuberculosis H37Rv: Rv2630

## Cross-references
COG: COG1371

## References
Popow J et al. Analysis of orthologous groups reveals archease and DDX1 as tRNA splicing factors. Nature 511:104-7 (2014) PMID:24870230
Auxilien S et al. Archease from Pyrococcus abyssi improves substrate specificity and solubility of a tRNA m5C methyltransferase. J Biol Chem 282:18711-21 (2007) PMID:17470432
